EC 2.7.7.24: glucose-1-phosphate thymidylyltransferase (BRENDA) (part 2 of 3)
Reaction: dTTP + alpha-D-glucose 1-phosphate = diphosphate + dTDP-alpha-D-glucose

Inhibitors (-):
- (1S,2R,3S,4S,5R,6S)-2,3,4,5,6-pentahydroxycyclohexyl dihydrogen phosphate (mixed inhibition type); Streptococcus pneumoniae [Forget 2015b]
- [2-[(2R,3R,4R,5S,6R)-3,4,5-trihydroxy-6-(hydroxymethyl)tetrahydro-2H-pyran-2-yl]ethyl]phosphonic acid (competitive inhibition); Streptococcus pneumoniae [Forget 2015b]
- Ca2+ (strong inhibition at 10 mM); Streptococcus pneumoniae [Li 2016]
- Cu2+ (strong inhibition at 10 mM); Streptococcus pneumoniae [Li 2016]
- deoxythymidine 5'-tetraphosphate (bisubstrate inhibitor with increased length of polyphosphate linker, competitve inhibition); Streptococcus pneumoniae [Smithen 2015]
- dTDP-glucose (competitive to dTTP); Escherichia coli [Zuccotti 2001]
- dTDP-L-rhamnose; Pseudomonas aeruginosa [Blankenfeldt 2000b]
- dTTP (competitive to dTDPglucose and non-competitive to alpha-D-glucose 1-phosphate); Escherichia coli [Zuccotti 2001]
- Fe2+ (strong inhibition at 10 mM); Streptococcus pneumoniae [Li 2016]
- K+ (complete inhibition at 10 mM); Streptococcus pneumoniae [Li 2016]
- Mn2+ (strong inhibition at 10 mM); Streptococcus pneumoniae [Li 2016]
- N-(6-amino-1-benzyl-1,2,3,4-tetrahydropyrimidin-5-yl)-N-methylbenzenesulfonamide (inhibitor does not bind at the active site of RmlA but binds at a second site remote from the active site. Despite this, the compound acts as competitive inhibitor but with high cooperativity); Pseudomonas aeruginosa [Alphey 2013]
- N-(6-amino-1-benzyl-1,2,3,4-tetrahydropyrimidin-5-yl)-N-methylbutane-1-sulfonamide (inhibitor does not bind at the active site of RmlA but binds at a second site remote from the active site. Despite this, the compound acts as competitive inhibitor but with high cooperativity); Pseudomonas aeruginosa [Alphey 2013]
- N-(6-amino-1-benzyl-1,2,3,4-tetrahydropyrimidin-5-yl)-N-methylfuran-2-sulfonamide (inhibitor does not bind at the active site of RmlA but binds at a second site remote from the active site. Despite this, the compound acts as competitive inhibitor but with high cooperativity); Pseudomonas aeruginosa [Alphey 2013]
- Na+ (complete inhibition at 10 mM); Streptococcus pneumoniae [Li 2016]
- Ni2+ (complete inhibition at 10 mM); Streptococcus pneumoniae [Li 2016]
- Zn2+ (complete inhibition at 10 mM); Streptococcus pneumoniae [Li 2016]

Ki:
- 0.085 mM for deoxythymidine 5'-tetraphosphate (pH 7.5, temperature not specified in the publication); Streptococcus pneumoniae [Smithen 2015]
- 1.2 mM for [2-[(2R,3R,4R,5S,6R)-3,4,5-trihydroxy-6-(hydroxymethyl)tetrahydro-2H-pyran-2-yl]ethyl]phosphonic acid (pH 7.5, temperature not specified in the publication); Streptococcus pneumoniae [Forget 2015b]
- 8.9 mM for (1S,2R,3S,4S,5R,6S)-2,3,4,5,6-pentahydroxycyclohexyl dihydrogen phosphate (pH 7.5, temperature not specified in the publication); Streptococcus pneumoniae [Forget 2015b]

IC50:
- 0.000073 mM for N-(6-amino-1-benzyl-1,2,3,4-tetrahydropyrimidin-5-yl)-N-methylbenzenesulfonamide (pH not specified in the publication, temperature not specified in the publication); Pseudomonas aeruginosa [Alphey 2013]
- 0.000105 mM for N-(6-amino-1-benzyl-1,2,3,4-tetrahydropyrimidin-5-yl)-N-methylfuran-2-sulfonamide (pH not specified in the publication, temperature not specified in the publication); Pseudomonas aeruginosa [Alphey 2013]
- 0.000175 mM for N-(6-amino-1-benzyl-1,2,3,4-tetrahydropyrimidin-5-yl)-N-methylbutane-1-sulfonamide (pH not specified in the publication, temperature not specified in the publication); Pseudomonas aeruginosa [Alphey 2013]

KM:
- 0.0094 mM for dTDP-glucose (UgpG protein); Sphingomonas elodea [Silva 2005]
- 0.00947 mM for UTP (pH 7.5, 25°C); Caenorhabditis elegans [Feng 2016]
- 0.0106 mM for dTTP (at pH 7.5 and 25°C); Mycobacterium tuberculosis [Brown 2018]
- 0.012 mM for dTDP-glucose (RmlA protein); Sphingomonas elodea [Silva 2005]
- 0.02 mM for dTTP (pH 7.5, 37°C); Mycobacterium tuberculosis [Sha 2012]
- 0.02 mM for dTTP (pH 7.5, 80°C); Sulfurisphaera tokodaii [Zhang 2005a]
- 0.02 mM for dTTP (pH 8.0, 80°C); Sulfurisphaera tokodaii [Zhang 2005b]
- 0.0205 mM for dTTP (37°C pH 8); Escherichia coli [Zuccotti 2001]
- 0.02422 mM for dTTP (pH 7.5, 25°C); Caenorhabditis elegans [Feng 2016]
- 0.03224 mM for alpha-D-glucose 1-phosphate (cosubstrate: UTP, pH 7.5, 25°C); Caenorhabditis elegans [Feng 2016]
- 0.0327 mM for alpha-D-glucose 1-phosphate (at pH 7.5 and 25°C); Mycobacterium tuberculosis [Brown 2018]
- 0.034 mM for alpha-D-glucose 1-phosphate (37°C pH 8); Escherichia coli [Zuccotti 2001]
- 0.04988 mM for alpha-D-glucose 1-phosphate (cosubstrate: dTTP, pH 7.5, 25°C); Caenorhabditis elegans [Feng 2016]
- 0.05 mM for dTDP-alpha-D-glucose (pH 7.5, 80°C); Sulfurisphaera tokodaii [Zhang 2005a]
- 0.05 mM for dTDP-alpha-D-glucose (pH 8.0, 80°C); Sulfurisphaera tokodaii [Zhang 2005b]
- 0.05 mM for TDP-glucose (25°C, pH 8); Pseudomonas aeruginosa [Kornfeld 1961]
- 0.069 mM for alpha-D-glucose 1-phosphate (pH 7.5, 37°C); Mycobacterium tuberculosis [Sha 2012]
- 0.083 mM for alpha-D-glucose 1-phosphate (cosubstrate dTTP, pH 7.5, temperature not specified in the publication); Streptococcus pneumoniae [Forget 2015b]
- 0.095 mM for dTDP-glucose (37°C pH 8); Escherichia coli [Zuccotti 2001]
- 0.1 mM for TTP (25°C, pH 8); Pseudomonas aeruginosa [Kornfeld 1961]
- 0.102 mM for UTP (pH 7.6, 37°C); Pyrococcus horikoshii [Bais 2018]
- 0.12 mM for dTTP (pH 7.6, 37°C); Pyrococcus horikoshii [Bais 2018]
- 0.154 mM for diphosphate (37°C pH 8); Escherichia coli [Zuccotti 2001]
- 0.16 mM for alpha-D-glucose 1-phosphate (cosubstrate UTP, pH 7.5, temperature not specified in the publication); Streptococcus pneumoniae [Forget 2015b]
- 0.18 mM for [[(2S,3R,4S,5S,6R)-3,4,5-trihydroxy-6-(hydroxymethyl)tetrahydro-2H-pyran-2-yl]methyl]phosphonic acid (cosubstrate dTTP, pH 7.5, temperature not specified in the publication); Streptococcus pneumoniae [Forget 2015b]
- 0.184 mM for GTP (pH 7.6, 37°C); Pyrococcus horikoshii [Bais 2018]
- 0.2 mM for dTTP; Streptomyces globisporus [Murrell 2004]
- 0.226 mM for alpha-D-glucose 1-phosphate (cosubstrate UTP, pH 7.6, 37°C); Pyrococcus horikoshii [Bais 2018]
- 0.276 mM for CTP (pH 7.6, 70°C); Pyrococcus horikoshii [Bais 2018]
- 0.29 mM for dTTP (apparent value, wild type enzyme, in 100 mM Tris-HCl, pH 8.0, at 37°C); Salmonella enterica typhimurium [Moretti 2007]
- 0.29 mM for dTTP (wild type enzyme, apparent value, with 10 mM glucose-1-phosphate, 5 mM MgCl2, 10 units/ml inorganic pyrophosphatase, in 100 mM Tris-HCl, pH 8.0, at 37°C); Salmonella enterica typhimurium [Moretti 2007]
- 0.299 mM for GTP (pH 7.6, 70°C); Pyrococcus horikoshii [Bais 2018]
- 0.336 mM for ATP (pH 7.6, 70°C); Pyrococcus horikoshii [Bais 2018]
- 0.341 mM for UTP (pH 7.6, 70°C); Pyrococcus horikoshii [Bais 2018]
- 0.366 mM for dTTP (pH 7.6, 70°C); Pyrococcus horikoshii [Bais 2018]
- 0.38 mM for [[(2S,3R,4S,5S,6R)-3,4,5-trihydroxy-6-(hydroxymethyl)tetrahydro-2H-pyran-2-yl]methyl]phosphonic acid (cosubstrate UTP, pH 7.5, temperature not specified in the publication); Streptococcus pneumoniae [Forget 2015b]
- 0.39 mM for diphosphate (pH 7.5, 80°C); Sulfurisphaera tokodaii [Zhang 2005a]
- 0.39 mM for diphosphate (pH 8.0, 80°C); Sulfurisphaera tokodaii [Zhang 2005b]
- 0.429 mM for CTP (pH 7.6, 37°C); Pyrococcus horikoshii [Bais 2018]
- 0.68 mM for ATP (pH 7.6, 37°C); Pyrococcus horikoshii [Bais 2018]
- 0.69 mM for 2-deoxy-2-amino-alpha-D-glucose 1-phosphate (cosubstrate dTTP, pH 7.5, temperature not specified in the publication); Streptococcus pneumoniae [Forget 2015b]
- 0.7 mM for 2-deoxy-2-amino-alpha-D-glucose 1-phosphate (cosubstrate UTP, pH 7.5, temperature not specified in the publication); Streptococcus pneumoniae [Forget 2015b]
- 0.8 mM for alpha-D-glucose 1-phosphate (37°C pH 8); Acinetobacter calcoaceticus [Eun 2001]
- 1.1 mM for 3-deoxy-3-amino-alpha-D-glucose 1-phosphate (cosubstrate dTTP, pH 7.5, temperature not specified in the publication); Streptococcus pneumoniae [Forget 2015b]
- 1.1 mM for 3-deoxy-3-azido-alpha-D-glucose 1-phosphate (cosubstrate dTTP, pH 7.5, temperature not specified in the publication); Streptococcus pneumoniae [Forget 2015b]
- 1.1 mM for dATP (apparent value, mutant enzyme Q83S, in 100 mM Tris-HCl, pH 8.0, at 37°C); Salmonella enterica typhimurium [Moretti 2007]
- 1.1 mM for dATP (mutant enzyme Q83S, apparent value, with 10 mM glucose-1-phosphate, 5 mM MgCl2, 10 units/ml inorganic pyrophosphatase, in 100 mM Tris-HCl, pH 8.0, at 37°C); Salmonella enterica typhimurium [Moretti 2007]
- 1.12 mM for alpha-D-glucose 1-phosphate (pH 7.5, 80°C); Sulfurisphaera tokodaii [Zhang 2005a]
- 1.12 mM for alpha-D-glucose 1-phosphate (pH 8.0, 80°C); Sulfurisphaera tokodaii [Zhang 2005b]
- 1.2 mM for UTP (wild type enzyme); Salmonella enterica [Moretti 2008]
- 1.27 mM for dTTP (37°C pH 8); Acinetobacter calcoaceticus [Eun 2001]
- 1.3 mM for GTP (apparent value, mutant enzyme Q83D, in 100 mM Tris-HCl, pH 8.0, at 37°C); Salmonella enterica typhimurium [Moretti 2007]
- 1.3 mM for GTP (mutant enzyme Q83D, apparent value, with 10 mM glucose-1-phosphate, 5 mM MgCl2, 10 units/ml inorganic pyrophosphatase, in 100 mM Tris-HCl, pH 8.0, at 37°C); Salmonella enterica typhimurium [Moretti 2007]
- 1.66 mM for dTTP (pH 7.2, 37°C, fusion protein of isoform DnmL with C-terminal sequence of isoform RmbA); Streptomyces peucetius [Singh 2012]
- 1.72 mM for dTTP (pH 7.2, 37°, mutant R313S/T317V/H322A/A339S/S341H/D348H); Streptomyces peucetius [Singh 2012]
- 10.5 mM for dCTP (apparent value, wild type enzyme, in 100 mM Tris-HCl, pH 8.0, at 37°C); Salmonella enterica typhimurium [Moretti 2007]
- 10.5 mM for dCTP (wild type enzyme, apparent value, with 10 mM glucose-1-phosphate, 5 mM MgCl2, 10 units/ml inorganic pyrophosphatase, in 100 mM Tris-HCl, pH 8.0, at 37°C); Salmonella enterica typhimurium [Moretti 2007]
- 11.5 mM for dGTP (apparent value, mutant enzyme Q83D, in 100 mM Tris-HCl, pH 8.0, at 37°C); Salmonella enterica typhimurium [Moretti 2007]
- 11.5 mM for dGTP (mutant enzyme Q83D, apparent value, with 10 mM glucose-1-phosphate, 5 mM MgCl2, 10 units/ml inorganic pyrophosphatase, in 100 mM Tris-HCl, pH 8.0, at 37°C); Salmonella enterica typhimurium [Moretti 2007]
- 13.7 mM for CTP (apparent value, wild type enzyme, in 100 mM Tris-HCl, pH 8.0, at 37°C); Salmonella enterica typhimurium [Moretti 2007]
- 13.7 mM for CTP (wild type enzyme, apparent value, with 10 mM glucose-1-phosphate, 5 mM MgCl2, 10 units/ml inorganic pyrophosphatase, in 100 mM Tris-HCl, pH 8.0, at 37°C); Salmonella enterica typhimurium [Moretti 2007]
- 2.4 mM for dTTP (apparent value, mutant enzyme Q83S, in 100 mM Tris-HCl, pH 8.0, at 37°C); Salmonella enterica typhimurium [Moretti 2007]
- 2.4 mM for dTTP (mutant enzyme Q83S, apparent value, with 10 mM glucose-1-phosphate, 5 mM MgCl2, 10 units/ml inorganic pyrophosphatase, in 100 mM Tris-HCl, pH 8.0, at 37°C); Salmonella enterica typhimurium [Moretti 2007]
- 3.4 mM for ATP (apparent value, mutant enzyme Q83S, in 100 mM Tris-HCl, pH 8.0, at 37°C); Salmonella enterica typhimurium [Moretti 2007]
- 3.4 mM for ATP (mutant enzyme Q83S, apparent value, with 10 mM glucose-1-phosphate, 5 mM MgCl2, 10 units/ml inorganic pyrophosphatase, in 100 mM Tris-HCl, pH 8.0, at 37°C); Salmonella enterica typhimurium [Moretti 2007]
- 3.7 mM for dGTP (apparent value, wild type enzyme, in 100 mM Tris-HCl, pH 8.0, at 37°C); Salmonella enterica typhimurium [Moretti 2007]
- 3.7 mM for dGTP (wild type enzyme, apparent value, with 10 mM glucose-1-phosphate, 5 mM MgCl2, 10 units/ml inorganic pyrophosphatase, in 100 mM Tris-HCl, pH 8.0, at 37°C); Salmonella enterica typhimurium [Moretti 2007]
- 4.6 mM for UTP (apparent value, wild type enzyme, in 100 mM Tris-HCl, pH 8.0, at 37°C); Salmonella enterica typhimurium [Moretti 2007]
- 4.6 mM for UTP (wild type enzyme, apparent value, with 10 mM glucose-1-phosphate, 5 mM MgCl2, 10 units/ml inorganic pyrophosphatase, in 100 mM Tris-HCl, pH 8.0, at 37°C); Salmonella enterica typhimurium [Moretti 2007]
- 6.2 mM for dTTP (apparent value, mutant enzyme Q83D, in 100 mM Tris-HCl, pH 8.0, at 37°C); Salmonella enterica typhimurium [Moretti 2007]
- 6.2 mM for dTTP (mutant enzyme Q83D, apparent value, with 10 mM glucose-1-phosphate, 5 mM MgCl2, 10 units/ml inorganic pyrophosphatase, in 100 mM Tris-HCl, pH 8.0, at 37°C); Salmonella enterica typhimurium [Moretti 2007]
- 7.8 mM for dATP (apparent value, wild type enzyme, in 100 mM Tris-HCl, pH 8.0, at 37°C); Salmonella enterica typhimurium [Moretti 2007]
- 7.8 mM for dATP (wild type enzyme, apparent value, with 10 mM glucose-1-phosphate, 5 mM MgCl2, 10 units/ml inorganic pyrophosphatase, in 100 mM Tris-HCl, pH 8.0, at 37°C); Salmonella enterica typhimurium [Moretti 2007]
- 8.5 mM for GTP (apparent value, wild type enzyme, in 100 mM Tris-HCl, pH 8.0, at 37°C); Salmonella enterica typhimurium [Moretti 2007]
- 8.5 mM for GTP (wild type enzyme, apparent value, with 10 mM glucose-1-phosphate, 5 mM MgCl2, 10 units/ml inorganic pyrophosphatase, in 100 mM Tris-HCl, pH 8.0, at 37°C); Salmonella enterica typhimurium [Moretti 2007]
- 9 mM for ATP (apparent value, wild type enzyme, in 100 mM Tris-HCl, pH 8.0, at 37°C); Salmonella enterica typhimurium [Moretti 2007]
- 9 mM for ATP (wild type enzyme, apparent value, with 10 mM glucose-1-phosphate, 5 mM MgCl2, 10 units/ml inorganic pyrophosphatase, in 100 mM Tris-HCl, pH 8.0, at 37°C); Salmonella enterica typhimurium [Moretti 2007]

kcat:
- 0.0003 s-1 for 3-deoxy-3-azido-alpha-D-glucose 1-phosphate (cosubstrate dTTP, pH 7.5, temperature not specified in the publication); Streptococcus pneumoniae [Forget 2015b]
- 0.01 s-1 for [[(2S,3R,4S,5S,6R)-3,4,5-trihydroxy-6-(hydroxymethyl)tetrahydro-2H-pyran-2-yl]methyl]phosphonic acid (cosubstrate UTP, pH 7.5, temperature not specified in the publication); Streptococcus pneumoniae [Forget 2015b]
- 0.016 s-1 for alpha-D-glucose 1-phosphate (cosubstrate UTP, pH 7.5, temperature not specified in the publication); Streptococcus pneumoniae [Forget 2015b]
- 0.06 s-1 for ATP (apparent value, wild type enzyme, in 100 mM Tris-HCl, pH 8.0, at 37°C); Salmonella enterica typhimurium [Moretti 2007]
- 0.06 s-1 for ATP (wild type enzyme, apparent value, with 10 mM glucose-1-phosphate, 5 mM MgCl2, 10 units/ml inorganic pyrophosphatase, in 100 mM Tris-HCl, pH 8.0, at 37°C); Salmonella enterica typhimurium [Moretti 2007]
- 0.08 s-1 for 3-deoxy-3-amino-alpha-D-glucose 1-phosphate (cosubstrate dTTP, pH 7.5, temperature not specified in the publication); Streptococcus pneumoniae [Forget 2015b]
- 0.098 s-1 for CTP (apparent value, wild type enzyme, in 100 mM Tris-HCl, pH 8.0, at 37°C); Salmonella enterica typhimurium [Moretti 2007]
- 0.1 s-1 for 2-deoxy-2-amino-alpha-D-glucose 1-phosphate (cosubstrate UTP, pH 7.5, temperature not specified in the publication); Streptococcus pneumoniae [Forget 2015b]
- 0.1 s-1 for CTP (wild type enzyme, apparent value, with 10 mM glucose-1-phosphate, 5 mM MgCl2, 10 units/ml inorganic pyrophosphatase, in 100 mM Tris-HCl, pH 8.0, at 37°C); Salmonella enterica typhimurium [Moretti 2007]
- 0.14 s-1 for GTP (apparent value, wild type enzyme, in 100 mM Tris-HCl, pH 8.0, at 37°C); Salmonella enterica typhimurium [Moretti 2007]
- 0.14 s-1 for GTP (wild type enzyme, apparent value, with 10 mM glucose-1-phosphate, 5 mM MgCl2, 10 units/ml inorganic pyrophosphatase, in 100 mM Tris-HCl, pH 8.0, at 37°C); Salmonella enterica typhimurium [Moretti 2007]
- 0.21 s-1 for GTP (apparent value, mutant enzyme Q83D, in 100 mM Tris-HCl, pH 8.0, at 37°C); Salmonella enterica typhimurium [Moretti 2007]
- 0.21 s-1 for GTP (mutant enzyme Q83D, apparent value, with 10 mM glucose-1-phosphate, 5 mM MgCl2, 10 units/ml inorganic pyrophosphatase, in 100 mM Tris-HCl, pH 8.0, at 37°C); Salmonella enterica typhimurium [Moretti 2007]
- 0.28 s-1 for CTP (pH 7.6, 37°C); Pyrococcus horikoshii [Bais 2018]
- 0.36 s-1 for GTP (pH 7.6, 37°C); Pyrococcus horikoshii [Bais 2018]
- 0.37 s-1 for dTTP (pH 7.6, 37°C); Pyrococcus horikoshii [Bais 2018]
- 0.4 s-1 for ATP (pH 7.6, 37°C); Pyrococcus horikoshii [Bais 2018]
- 0.48 s-1 for ATP (apparent value, mutant enzyme Q83S, in 100 mM Tris-HCl, pH 8.0, at 37°C); Salmonella enterica typhimurium [Moretti 2007]
- 0.48 s-1 for ATP (mutant enzyme Q83S, apparent value, with 10 mM glucose-1-phosphate, 5 mM MgCl2, 10 units/ml inorganic pyrophosphatase, in 100 mM Tris-HCl, pH 8.0, at 37°C); Salmonella enterica typhimurium [Moretti 2007]
- 0.55 s-1 for [[(2S,3R,4S,5S,6R)-3,4,5-trihydroxy-6-(hydroxymethyl)tetrahydro-2H-pyran-2-yl]methyl]phosphonic acid (cosubstrate dTTP, pH 7.5, temperature not specified in the publication); Streptococcus pneumoniae [Forget 2015b]
- 0.56 s-1 for dTDP-glucose (UgpG protein); Sphingomonas elodea [Silva 2005]
- 1.22 s-1 for dCTP (apparent value, wild type enzyme, in 100 mM Tris-HCl, pH 8.0, at 37°C); Salmonella enterica typhimurium [Moretti 2007]
- 1.22 s-1 for dCTP (wild type enzyme, apparent value, with 10 mM glucose-1-phosphate, 5 mM MgCl2, 10 units/ml inorganic pyrophosphatase, in 100 mM Tris-HCl, pH 8.0, at 37°C); Salmonella enterica typhimurium [Moretti 2007]
- 1.35 s-1 for dTDP-glucose (RmlA protein); Sphingomonas elodea [Silva 2005]
- 1.8 s-1 for ATP (pH 7.6, 70°C); Pyrococcus horikoshii [Bais 2018]
- 1.8 s-1 for CTP (pH 7.6, 70°C); Pyrococcus horikoshii [Bais 2018]
- 1.88 s-1 for dATP (apparent value, wild type enzyme, in 100 mM Tris-HCl, pH 8.0, at 37°C); Salmonella enterica typhimurium [Moretti 2007]
- 1.88 s-1 for dATP (wild type enzyme, apparent value, with 10 mM glucose-1-phosphate, 5 mM MgCl2, 10 units/ml inorganic pyrophosphatase, in 100 mM Tris-HCl, pH 8.0, at 37°C); Salmonella enterica typhimurium [Moretti 2007]
- 12.1 s-1 for UTP (pH 7.6, 70°C); Pyrococcus horikoshii [Bais 2018]
- 15 s-1 for dTTP (wild type enzyme, apparent value, with 10 mM glucose-1-phosphate, 5 mM MgCl2, 10 units/ml inorganic pyrophosphatase, in 100 mM Tris-HCl, pH 8.0, at 37°C); Salmonella enterica typhimurium [Moretti 2007]
- 2 s-1 for dTTP (pH 7.6, 70°C); Pyrococcus horikoshii [Bais 2018]
- 2.1 s-1 for UTP (pH 7.6, 37°C); Pyrococcus horikoshii [Bais 2018]
- 2.12 s-1 for dGTP (apparent value, wild type enzyme, in 100 mM Tris-HCl, pH 8.0, at 37°C); Salmonella enterica typhimurium [Moretti 2007]
- 2.12 s-1 for dGTP (wild type enzyme, apparent value, with 10 mM glucose-1-phosphate, 5 mM MgCl2, 10 units/ml inorganic pyrophosphatase, in 100 mM Tris-HCl, pH 8.0, at 37°C); Salmonella enterica typhimurium [Moretti 2007]
- 2.5 s-1 for GTP (pH 7.6, 70°C); Pyrococcus horikoshii [Bais 2018]
- 2.9 s-1 for dTTP; Streptomyces globisporus [Murrell 2004]
- 21.92 s-1 for UTP (pH 7.5, 25°C); Caenorhabditis elegans [Feng 2016]
- 23.24 s-1 for alpha-D-glucose 1-phosphate (cosubstrate: UTP, pH 7.5, 25°C); Caenorhabditis elegans [Feng 2016]
- 23.58 s-1 for alpha-D-glucose 1-phosphate (cosubstrate: dTTP, pH 7.5, 25°C); Caenorhabditis elegans [Feng 2016]
- 24 s-1 for alpha-D-glucose 1-phosphate (cosubstrate dTTP, pH 7.5, temperature not specified in the publication); Streptococcus pneumoniae [Forget 2015b]
- 24 s-1 for UTP (wild type enzyme); Salmonella enterica [Moretti 2008]
- 28.2 s-1 for dTTP (pH 7.5, 25°C); Caenorhabditis elegans [Feng 2016]
- 3.13 s-1 for dTTP (mutant enzyme Q83D, apparent value, with 10 mM glucose-1-phosphate, 5 mM MgCl2, 10 units/ml inorganic pyrophosphatase, in 100 mM Tris-HCl, pH 8.0, at 37°C); Salmonella enterica typhimurium [Moretti 2007]
- 3.62 s-1 for dTTP (apparent value, mutant enzyme Q83D, in 100 mM Tris-HCl, pH 8.0, at 37°C); Salmonella enterica typhimurium [Moretti 2007]
- 30.83 s-1 for dTTP (apparent value, wild type enzyme, in 100 mM Tris-HCl, pH 8.0, at 37°C); Salmonella enterica typhimurium [Moretti 2007]
- 4.5 s-1 for 2-deoxy-2-amino-alpha-D-glucose 1-phosphate (cosubstrate dTTP, pH 7.5, temperature not specified in the publication); Streptococcus pneumoniae [Forget 2015b]
- 41 s-1 for UTP (apparent value, wild type enzyme, in 100 mM Tris-HCl, pH 8.0, at 37°C); Salmonella enterica typhimurium [Moretti 2007]
- 41 s-1 for UTP (wild type enzyme, apparent value, with 10 mM glucose-1-phosphate, 5 mM MgCl2, 10 units/ml inorganic pyrophosphatase, in 100 mM Tris-HCl, pH 8.0, at 37°C); Salmonella enterica typhimurium [Moretti 2007]
- 5 s-1 for dGTP (apparent value, mutant enzyme Q83D, in 100 mM Tris-HCl, pH 8.0, at 37°C); Salmonella enterica typhimurium [Moretti 2007]
- 5 s-1 for dGTP (mutant enzyme Q83D, apparent value, with 10 mM glucose-1-phosphate, 5 mM MgCl2, 10 units/ml inorganic pyrophosphatase, in 100 mM Tris-HCl, pH 8.0, at 37°C); Salmonella enterica typhimurium [Moretti 2007]
- 5.33 s-1 for dATP (apparent value, mutant enzyme Q83S, in 100 mM Tris-HCl, pH 8.0, at 37°C); Salmonella enterica typhimurium [Moretti 2007]
- 5.33 s-1 for dATP (mutant enzyme Q83S, apparent value, with 10 mM glucose-1-phosphate, 5 mM MgCl2, 10 units/ml inorganic pyrophosphatase, in 100 mM Tris-HCl, pH 8.0, at 37°C); Salmonella enterica typhimurium [Moretti 2007]
- 6.18 s-1 for alpha-D-glucose 1-phosphate (cosubstrate UTP, pH 7.6, 37°C); Pyrococcus horikoshii [Bais 2018]
- 6.33 s-1 for dTTP (apparent value, mutant enzyme Q83S, in 100 mM Tris-HCl, pH 8.0, at 37°C); Salmonella enterica typhimurium [Moretti 2007]
- 6.33 s-1 for dTTP (mutant enzyme Q83S, apparent value, with 10 mM glucose-1-phosphate, 5 mM MgCl2, 10 units/ml inorganic pyrophosphatase, in 100 mM Tris-HCl, pH 8.0, at 37°C); Salmonella enterica typhimurium [Moretti 2007]
- 7.3 s-1 for alpha-D-glucose 1-phosphate (at pH 7.5 and 25°C); Mycobacterium tuberculosis [Brown 2018]
- 7.9 s-1 for dTTP (at pH 7.5 and 25°C); Mycobacterium tuberculosis [Brown 2018]

kcat/KM:
- 0.15 mM-1 s-1 for 2-deoxy-2-amino-alpha-D-glucose 1-phosphate (cosubstrate UTP, pH 7.5, temperature not specified in the publication); Streptococcus pneumoniae [Forget 2015b]
- 0.3 mM-1 s-1 for 3-deoxy-3-azido-alpha-D-glucose 1-phosphate (cosubstrate dTTP, pH 7.5, temperature not specified in the publication); Streptococcus pneumoniae [Forget 2015b]
- 0.3 mM-1 s-1 for [[(2S,3R,4S,5S,6R)-3,4,5-trihydroxy-6-(hydroxymethyl)tetrahydro-2H-pyran-2-yl]methyl]phosphonic acid (cosubstrate UTP, pH 7.5, temperature not specified in the publication); Streptococcus pneumoniae [Forget 2015b]
- 1.1 mM-1 s-1 for dTTP (pH 7.2, 37°, mutant R313S/T317V/H322A/A339S/S341H/D348H); Streptomyces peucetius [Singh 2012]
- 1.15 mM-1 s-1 for dTTP (pH 7.2, 37°C, fusion protein of isoform DnmL with C-terminal sequence of isoform RmbA); Streptomyces peucetius [Singh 2012]
- 1160 mM-1 s-1 for dTTP (pH 7.5, 25°C); Caenorhabditis elegans [Feng 2016]
- 220 mM-1 s-1 for alpha-D-glucose 1-phosphate (at pH 7.5 and 25°C); Mycobacterium tuberculosis [Brown 2018]
- 2310 mM-1 s-1 for UTP (pH 7.5, 25°C); Caenorhabditis elegans [Feng 2016]
- 280 mM-1 s-1 for alpha-D-glucose 1-phosphate (cosubstrate dTTP, pH 7.5, temperature not specified in the publication); Streptococcus pneumoniae [Forget 2015b]
- 31 mM-1 s-1 for [[(2S,3R,4S,5S,6R)-3,4,5-trihydroxy-6-(hydroxymethyl)tetrahydro-2H-pyran-2-yl]methyl]phosphonic acid (cosubstrate dTTP, pH 7.5, temperature not specified in the publication); Streptococcus pneumoniae [Forget 2015b]
- 470 mM-1 s-1 for alpha-D-glucose 1-phosphate (cosubstrate: dTTP, pH 7.5, 25°C); Caenorhabditis elegans [Feng 2016]
- 6.5 mM-1 s-1 for 2-deoxy-2-amino-alpha-D-glucose 1-phosphate (cosubstrate dTTP, pH 7.5, temperature not specified in the publication); Streptococcus pneumoniae [Forget 2015b]
- 7.2 mM-1 s-1 for 3-deoxy-3-amino-alpha-D-glucose 1-phosphate (cosubstrate dTTP, pH 7.5, temperature not specified in the publication); Streptococcus pneumoniae [Forget 2015b]
- 720 mM-1 s-1 for alpha-D-glucose 1-phosphate (cosubstrate: UTP, pH 7.5, 25°C); Caenorhabditis elegans [Feng 2016]
- 750 mM-1 s-1 for dTTP (at pH 7.5 and 25°C); Mycobacterium tuberculosis [Brown 2018]
- 9.6 mM-1 s-1 for alpha-D-glucose 1-phosphate (cosubstrate UTP, pH 7.5, temperature not specified in the publication); Streptococcus pneumoniae [Forget 2015b]

Specific activity:
- 0.00085 µmol/min/mg (crude extract, at pH 8.0 and 37°C); Streptomyces sp. [Han 2007]
- 0.00166 µmol/min/mg; Streptomyces sp. [Lee 2004]
- 0.004 µmol/min/mg (after 4.7fold purification, at pH 8.0 and 37°C); Streptomyces sp. [Han 2007]
- 0.017 µmol/min/mg (crude cell extract); Streptomyces sp. [Han 2007]
- 0.0569 µmol/min/mg; Mycobacterium tuberculosis [Ma 1997]
- 0.0801 µmol/min/mg (after 4.7fold purification); Streptomyces sp. [Han 2007]
- 0.097 µmol/min/mg; Mycolicibacterium smegmatis [Ma 1997]
- 1.35 µmol/min/mg (pH 7.5, 80°C, substrates: dTTP + alpha-D-glucose 1-phosphate); Sulfurisphaera tokodaii [Zhang 2005a]
- 194 µmol/min/mg (forward reaction); Escherichia coli [Zuccotti 2001]
- 2.31 µmol/min/mg; Acinetobacter calcoaceticus [Eun 2001]
- 360 µmol/min/mg (reverse reaction); Escherichia coli [Zuccotti 2001]
- 44.8 µmol/min/mg (dTDPglucose + diphosphate); Pseudomonas aeruginosa [Kornfeld 1961]
- 53.67 µmol/min/mg; Streptomyces antibioticus [Yoo 1999]
- 9.4 µmol/min/mg (pH 7.5, 80°C, substrates: diphosphate + dTDP-alpha-D-glucose); Sulfurisphaera tokodaii [Zhang 2005a]

Function:
- malfunction (btrD mutant shows no production of any antibiotics under the standard fermentation conditions, while the complementation of this disruption by transformation recovers the antibiotic production); Niallia circulans [Kudo 2005]
- malfunction (knockdown of rml-1, rml-4 and rml-5 (but not rml-2 and rml-3) causes lethality of the embryo); Caenorhabditis elegans [Feng 2016]
- metabolism (UTP/dTTP-glucose-1-phosphate uridylyl/thymidylyl transferase RML-1 converts alpha-D-glucose 1-phosphate in the presence of dTTP or UTP into dTDP-Glc or UDP-Glc, respectively. The dTDP-Glc is used for the biosynthesis of rhamnose in Caenorhabditis elegans, whereas the UDP-Glc may be used in the biosynthesis of glycogen, glycolipids and/or N-glycans); Caenorhabditis elegans [Feng 2016]
- metabolism (rml-1 and gmp-1 are essential in embryogenesis and larval development); Caenorhabditis elegans [Feng 2016]
- metabolism (the enzyme is involved in the biosynthesis of the dTDP-3-amino-3,6-dideoxy-D-galactose and dTDP-3-amino-3,6-dideoxy-D-glucose); Campylobacter jejuni [Li 2017]
- metabolism (the enzyme is involved in the dTDP-rhamnose biosynthetic pathway); Caenorhabditis elegans [Feng 2016]
- physiological function (btrD gene is involved in the butirosin biosynthesis); Niallia circulans [Kudo 2005]
- physiological function (the enzyme catalyzes the first step in the biosynthesis of L-rhamnose, which is a deoxysugar critical for the integrity of the bacterium's cell wall); Mycobacterium tuberculosis [Brown 2018]
- physiological function (the multifunctional enzyme is involved in biosynthesis of UDP-N-acetyl-alpha-D-glucosamine, an activated and essential form of N-acetyl-alpha-D-glucosamine that is an important component in the polysaccharide structure of most organisms); Sulfurisphaera tokodaii [Zhang 2007a]

References:
[Kornfeld 1961] Kornfeld, S.; Glaser, L. The enzymatic synthesis of thymidine-linked sugars I. Thymidine diphosphate glucose (1961), J. Biol. Chem., 236, 1791-1794.
[Eun 2001] Eun, S.H.; Kim, D.J.; Kim, Y.S. Acinetobacter calcoaceticus glucose-1-phosphate thymidylyltransferase: cloning, sequencing, and expression in E.coli (2001), J. Biochem. Mol. Biol., 34, 230-236.
[Zuccotti 2001] Zuccotti, S.; Zanardi, D.; Rosano, C.; Sturla, L.; Tonetti, M.; Bolognesi, M. Kinetic and crystallographic analyses support a sequential-ordered bi bi catalytic mechanism for Escherichia coli glucose-1-phosphate thymidylyltransferase (2001), J. Mol. Biol., 313, 831-843.
[Ma 1997] Ma, Y.; Mills, J.A.; Belisle, J.T.; Vissa, V.; Howell, M.; Bowlin, K.; Scherman, M.S.; McNeil, M. Determination of the pathway for rhamnose biosynthesis in mycobacteria: cloning, sequencing and expression of the Mycobacterium tuberculosis gene encoding alpha-D-glucose-1-phosphate thymidylyltransferase (1997), Microbiology, 143, 937-945.
[Blankenfeldt 2000b] Blankenfeldt, W.; Asuncion, M.; Lam, J.S.; Naismith, J.H. The structural basis of the catalytic mechanism and regulation of glucose-1-phosphate thymidylyltransferase (RmlA) (2000), EMBO J., 19, 6652-6663.
[Yoo 1999] Yoo, J.C.; Lee, E.H.; Han, J.M.; Bang, H.J.; Sohng, J.K. Expression of orf8 (chlD) as glucose-1-phosphate thymidylyltransferase gene involved in olivose biosynthesis from Streptomyces antibioticus Tu99 and biochemical properties of the expressed protein (1999), J. Biochem. Mol. Biol., 32, 363-369.
[Silva 2005] Silva, E.; Marques, A.R.; Fialho, A.M.; Granja, A.T.; Sa-Correia, I. Proteins encoded by Sphingomonas elodea ATCC 31461 rmlA and ugpG genes, involved in gellan gum biosynthesis, exhibit both dTDP- and UDP-glucose pyrophosphorylase activities (2005), Appl. Environ. Microbiol., 71, 4703-4712.
[Zhang 2005a] Zhang, Z.; Tsujimura, M.; Akutsu, J.; Sasaki, M.; Tajima, H.; Kawarabayasi, Y. Identification of an extremely thermostable enzyme with dual sugar-1-phosphate nucleotidylyltransferase activities from an acidothermophilic archaeon, Sulfolobus tokodaii strain 7 (2005), J. Biol. Chem., 280, 9698-9705.
[Murrell 2004] Murrell, J.M.; Liu, W.; Shen, B. Biochemical characterization of the SgcA1 alpha-D-glucopyranosyl-1-phosphate thymidylyltransferase from the enediyne antitumor antibiotic C-1027 biosynthetic pathway and overexpression of sgcA1 in Streptomyces globisporus to improve C-1027 production (2004), J. Nat. Prod., 67, 206-213.
[Lee 2004] Lee, H.C.; Sohng, J.K.; Kim, H.J.; Nam, D.H.; Han, J.M.; Cho, S.S.; Choi, J.H.; Yoo, J.C. Cloning and expression of the glucose-1-phosphate thymidylyltransferase gene (gerD) from Streptomyces sp. GERI-155 (2004), Mol. Cells, 17, 274-280.
[Moretti 2007] Moretti, R.; Thorson, J.S. Enhancing the latent nucleotide triphosphate flexibility of the glucose-1-phosphate thymidylyltransferase RmlA (2007), J. Biol. Chem., 282, 16942-16947.
[Han 2007] Han, J.; Kim, S.; Lee, H.; Yoo, J. Cloning and expression of glucose-1-phosphate thymidylyltransferase gene (schS6) from Streptomyces sp. SCC-2136 (2007), J. Microbiol. Biotechnol., 17, 685-690.
[Moretti 2008] Moretti, R.; Thorson, J.S. A comparison of sugar indicators enables a universal high-throughput sugar-1-phosphate nucleotidyltransferase assay (2008), Anal. Biochem., 377, 251-258.
[Kudo 2005] Kudo, F.; Kawabe, K.; Kuriki, H.; Eguchi, T.; Kakinuma, K. A new family of glucose-1-phosphate/glucosamine-1-phosphate nucleotidylyltransferase in the biosynthetic pathways for antibiotics (2005), J. Am. Chem. Soc., 127, 1711-1718.
[Alphey 2013] Alphey, M.S.; Pirrie, L.; Torrie, L.S.; Boulkeroua, W.A.; Gardiner, M.; Sarkar, A.; Maringer, M.; Oehlmann, W.; Brenk, R.; Scherman, M.S.; McNeil, M.; Rejzek, M.; Field, R.A.; Singh, M.; Gray, D.; Westwood, N.J.; Naismith, J.H. Allosteric competitive inhibitors of the glucose-1-phosphate thymidylyltransferase (RmlA) from Pseudomonas aeruginosa (2013), ACS Chem. Biol., 8, 387-396.
[Sha 2012] Sha, S.; Zhou, Y.; Xin, Y.; Ma, Y. Development of a colorimetric assay and kinetic analysis for Mycobacterium tuberculosis D-glucose-1-phosphate thymidylyltransferase (2012), J. Biomol. Screen., 17, 252-257.
[Singh 2012] Singh, B.; Lee, C.; Park, J.; Sohng, J. The amino acid sequences in the C-terminal region of glucose-1-phosphate thymidylyltransferases determine their soluble expression in Escherichia coli (2012), Protein Eng. Des. Sel., 25, 179-187.
[Zhang 2007a] Zhang, Z.; Akutsu, J.; Tsujimura, M.; Kawarabayasi, Y. Increasing in archaeal GlcNAc-1-P uridyltransferase activity by targeted mutagenesis while retaining its extreme thermostability (2007), J. Biochem., 141, 553-562.
[Smithen 2015] Smithen, D.A.; Forget, S.M.; McCormick, N.E.; Syvitski, R.T.; Jakeman, D.L. Polyphosphate-containing bisubstrate analogues as inhibitors of a bacterial cell wall thymidylyltransferase (2015), Org. Biomol. Chem., 13, 3347-3350.
[Forget 2015b] Forget, S.M.; Jee, A.; Smithen, D.A.; Jagdhane, R.; Anjum, S.; Beaton, S.A.; Palmer, D.R.; Syvitski, R.T.; Jakeman, D.L. Kinetic evaluation of glucose 1-phosphate analogues with a thymidylyltransferase using a continuous coupled enzyme assay (2015), Org. Biomol. Chem., 13, 866-875.
[Feng 2016] Feng, L.; Shou, Q.; Butcher, R.A. Identification of a dTDP-rhamnose biosynthetic pathway that oscillates with the molting cycle in Caenorhabditis elegans (2016), Biochem. J., 473, 1507-1521 .
[Li 2017] Li, Z.Z.; Riegert, A.S.; Goneau, M.F.; Cunningham, A.M.; Vinogradov, E.; Li, J.; Schoenhofen, I.C.; Thoden, J.B.; Holden, H.M.; Gilbert, M. Characterization of the dTDP-Fuc3N and dTDP-Qui3N biosynthetic pathways in Campylobacter jejuni 81116 (2017), Glycobiology, 27, 358-369 .
[Zhang 2005b] Zhang, Z.; Tsujimura, M.; Akutsu, J.; Sasaki, M.; Tajima, H.; Kawarabayasi, Y. Identification of an extremely thermostable enzyme with dual sugar-1-phosphate nucleotidylyltransferase activities from an acidothermophilic archaeon, Sulfolobus tokodaii strain 7 (2005), J. Biol. Chem., 280, 9698-9705 .
[Li 2016] Li, S.; Wang, H.; Ma, J.; Gu, G.; Chen, Z.; Guo, Z. One-pot four-enzyme synthesis of thymidine diphosphate-l-rhamnose (2016), Chem. Commun. (Camb.), 52, 13995-13998 .
[Bais 2018] Bais, V.; Batra, S.; Prakash, B. Identification of two highly promiscuous thermostable sugar nucleotidylyltransferases for glycorandomization (2018), FEBS J., 285, 2840-2855 .
[Brown 2018] Brown, H.A.; Thoden, J.B.; Tipton, P.A.; Holden, H.M. The structure of glucose-1-phosphate thymidylyltransferase from Mycobacterium tuberculosis reveals the location of an essential magnesium ion in the RmlA-type enzymes (2018), Protein Sci., 27, 441-450 .